Organism: Bifidobacterium longum subsp. infantis (strain ATCC 15697 / DSM 20088 / JCM 1222 / NCTC 11817 / S12)

Member: Glucose-1-phosphate adenylyltransferase, gene glgC (Blon_1588), UniProt B7GS87, EC 2.7.7.27
  alpha-D-glucose 1-phosphate + ATP + H(+) = ADP-alpha-D-glucose + diphosphate [RHEA:12120]
  Function: Involved in the biosynthesis of ADP-glucose, a building block required for the elongation reactions to produce glycogen. Catalyzes the reaction between ATP and alpha-D-glucose 1-phosphate (G1P) to produce pyrophosphate and ADP-Glc.
  Evidence for the pathway: by sequence model

Pathway: glycogen biosynthesis (glycan biosynthesis) in Bifidobacterium longum subsp. infantis (strain ATCC 15697 / DSM 20088 / JCM 1222 / NCTC 11817 / S12).
